# Amidithion
KEGG compound C18963

Properties:
Formula: C7H16NO4PS2
Exact mass: 273.0258
Mol weight: 273.31

Classification:
Pesticides > Obsolete pesticides > Insecticides > Organophosphorus insecticides

Cross-references:
CAS: 919-76-6
PubChem: 124489635
ChEBI: 82102
